Pathway figure: Model of posttranscriptional regulation by the p38/MK2/TTP pathway in response to LPS in the different genetic situations
Paper: Mitogen-Activated Protein Kinase-Activated Protein Kinase 2 Regulates Tumor Necrosis Factor mRNA Stability and Translation Mainly by Altering Tristetraprolin Expression, Stability, and Binding to Adenine/Uridine-Rich Element. Edward Hitti, et al. Mol Cell Biol. 2006 Mar;26(6):2399-2407. PMC1430282, F8

Caption: Model of posttranscriptional regulation by the p38/MK2/TTP pathway in response to LPS in the different genetic situations. TTP is expressed in small amounts in nonstimulated cells (no stress), is not phosphorylated, and is able to bind and destabilize rare TNF mRNA occasionally transcribed and, hence, elevates the threshold of inflammation. In the case of stimulation by LPS, the rate of TNF and TTP transcription increases, and MK2 gets activated, phosphorylates TTP, and reduces its binding to ARE, making ARE-containing mRNA stable. Phosphorylated TTP protein is stable, and its accumulation can be important in the recovery step, when MK2 is no longer active and TTP is rapidly dephosphorylated. Dephosphorylated TTP binds to and destabilizes TNF mRNA, resulting in decreasing expression of TNF. Apparently, in MK2-deficient cells, codegradation of nonphosphorylated TTP bound to TNF mRNA becomes the default pathway, resulting in low levels of both components, and causes alleviation of inflammatory response. In contrast, TTP-deficient mice which are compromised in degradation of ARE-containing mRNAs produce increased levels of TNF upon LPS stimulation and, even in the absence of stimulation, develop TNF excess syndrome. Since TTP is downstream of MK2, TNF excess syndrome is not modulated by MK2 deficiency in the absence of TTP.
